Curated chemical-gene interactions, Comparative Toxicogenomics Database
Organism: Mesocricetus auratus

Interactions in context:
- the compound inhibits the reaction [Dietary Fats results in decreased expression of ACOX1 mRNA] (PMID 24709573)
- the compound inhibits the reaction [Dietary Fats results in decreased expression of CPT1A mRNA] (PMID 24709573)
- the compound inhibits the reaction [Dietary Fats results in decreased expression of CPT2 mRNA] (PMID 24709573)
- the compound inhibits the reaction [Dietary Fats results in increased expression of FASN mRNA] (PMID 24709573)
- the compound inhibits the reaction [Dietary Fats results in increased expression of HMGCR mRNA] (PMID 24709573)
- the compound inhibits the reaction [Dietary Fats results in increased expression of ME1 mRNA] (PMID 24709573)
- the compound inhibits the reaction [Dietary Fats results in decreased expression of PPARA mRNA] (PMID 24709573)
- the compound inhibits the reaction [Dietary Fats results in increased expression of SREBF1 mRNA] (PMID 24709573)
- the compound inhibits the reaction [Dietary Fats results in increased expression of SREBF2 mRNA] (PMID 24709573)

Compound: zerumbone (MeSH C403304)
